Ligand binding to inactive monomeric Her receptors is followed by dimer formation and kinase activation
Assay for Isolation of Inhibitors of Her2-Kinase Expression. Gabriela Chiosis, et al. Methods Mol Biol. ;486:139-149. PMC2732334, F1

Ligand binding to inactive monomeric Her receptors is followed by dimer formation and kinase activation. Upon recruitment into heterodimers, the ligandless coreceptor Her2 enhances and prolongs signaling through several pathways, including the indicated mitogen-activated protein kinase (MAPK) pathway and the phosphatidylinositol 3-kinase (PI3K) route, leading to activation of the Akt/PKB kinase. Points of intervention by current drugs targeting Her2 receptors (Herceptin, tyrosine kinase inhibitors) are indicated. The abbreviations used are as follows: PDK-1 phosphoinositide-dependent kinase 1, TK tyrosine kinase.

Possible Homo sapiens genes, matched automatically to the figure's text: ERBB2, PIK3CA, PIK3CB, PIK3CD, PIK3CG, PIK3R3, PIK3R4, PIK3R5, PIK3R6, PIK3R1, PIK3R2, KRAS, HRAS, NRAS, PDK1, PDPK1, RAF1, AKT1, AKT2, AKT3
